Pathway figure: De Novo Transcriptome Assembly and Characterization for the Widespread and Stress-Tolerant Conifer Platycladus orientalis
Paper: De Novo Transcriptome Assembly and Characterization for the Widespread and Stress-Tolerant Conifer Platycladus orientalis. Xian-Ge Hu, et al. PLoS One. 2016;11(2):e0148985. PMC4755536, F7
Text mining of the figure suggests these Homo sapiens genes: ELF3, PRR9, PRR3

Caption: Each box represents the substance involved in each section of the pathway. The red boxes represent substances assigned at least one unigene.
